Regulated entity: MGA
Type: protein
Organism: Homo sapiens
Identifier: Q8IWI9
Protein name: MAX gene-associated protein

Curated causal relations that act on it:
MAX (Protein max) up-regulates the activity of MGA by binding.
  Evidence (PMID 7954804; Homo sapiens; 2): the role MAX plays in transcription is thought to be primarily as a cofactor for DNA binding. In this capacity, however, it appears to be essential for most, if not all, the known biological activities of MYC. MAX also functions as a cofactor for DNA binding for a group of bHLHZip proteins related to MYC, including MNT, MXD1-4 (formerly Mad1, Mxi1, Mad3 and Mad4), and MGA. Like MYC, these proteins do not homodimerize and appear to be incapable of binding DNA on their own, but when bound to MAX, they recognize E-box sequences.